# BRCA1-RAD51 complex

Organism: Homo sapiens
Source: CORUM
Purification: anti bait coimmunoprecipitation
Reference: PMID 9008167

BRCA1 and RAD51 mainly colocalize in S phase cells.

Subunits (2):
- BRCA1 (BRCA1 DNA repair associated): Breast cancer type 1 susceptibility protein
- RAD51 (RAD51 recombinase): DNA repair protein RAD51 homolog 1

Functions: cell cycle checkpoint signaling; nucleus; DNA repair; DNA recombination
Disease: BRCA1 is involved in breast cancer.
